Organism: Homo sapiens

Ligands in cell-cell communication lists:
1. APOB (Apolipoprotein B-100): listed by ConnectomeDB2025, ICELLNET v2, LIANA consensus, connectomeDB2020; secreted ligand; PMID 29997113
2. PLG (Plasminogen): listed by ConnectomeDB2025; PMID 19182206

Receptor: ENO1
Protein name: Alpha-enolase